A biochemical reaction

[Equation]
Aromatic aldehyde + AMP + Diphosphate + NADP+ <=> Aromatic acid + NADPH + ATP + H+

[Compounds]
* ATP (C00002, C10H16N5O13P3)
* NADPH (C00005, C21H30N7O17P3)
* NADP+ (C00006, C21H29N7O17P3)
* Diphosphate (C00013, H4P2O7)
* AMP (C00020, C10H14N5O7P)
* H+ (C00080, H)
* Aromatic aldehyde (C00193, C7H6O)
* Aromatic acid (C00539, C7H6O2)

[Substrate-product pairs]
* NADPH / NADP+ (RC00001)
* Aromatic aldehyde / Aromatic acid (RC00075)

The reaction described above: aromatic aldehyde:NADP+ oxidoreductase (ATP-forming)
KEGG reaction R01490

[Enzymes]
* carboxylate reductase (NADP+) (EC 1.2.1.30)

[Comment]
* general reaction
* intermediate (aromatic acyl-adenylate)

[Cross-references]
* RHEA: 19232
